MNXR195160: laccase

Reaction: Wurster's blue + O2 = Oxidized N,N,N',N'-Tetramethyl-p-phenylenediamine + 2 H2O
Not balanced or not checked.
EC numbers: 1.10.3.2 (laccase)

The same reaction in each source database:
- SABIO-RK 15776: O2 + N,N,N',N'-Tetramethyl-p-phenylenediamine = 2 H2O + Oxidized N,N,N',N'-Tetramethyl-p-phenylenediamine
